A pathway in Rattus norvegicus.


Also drawn, without a connecting line: Lpl; Echs1; Acadm; Gyk (Gk); Acads; Gk2; Hadhsc; Gpd2; Acat1; Hadha; Tpi1; Hadhb; Acas2 (Acss2); Acsl1; Dld; Acsl3; Gcdh; Acsl4; Acsl5; Acsl6; Crat; Cpt1a; Chkb; Cpt2; Slc25a20; Cpt1b; Acadvl; Acadl; Lipc; Lipe; Lipf; Pnpla2

Genes and proteins (32): Hadha, Gcdh, Lpl, Hadh, Gk, Tpi1, Echs1, Acadvl, Cpt1a, Acss2, Lipf, Acsl1, Crat, Acat1, Hadhb, Pnpla2, Gpd2, Acadl, Slc25a20, Acsl3, Dld, Acsl5, Chkb, Lipc, Cpt1b, Gk2, Acads, Cpt2, Lipe, Acsl4, Acsl6, Acadm

Pathway name: Beta-oxidation meta-pathway
Rattus norvegicus pathway, WikiPathways WP372
Classified as: fatty acid beta degradation pathway

Meta-pathways of proteins involved in three MAPPS of beta-oxidation.

This MAPP is only present for statistical purpose, to help evaluate all beta-oxidation MAPPS at once. Omit the 3 individual sub-mapps from statistical evaluation to prevent redundancy.

Diagram labels: Beta Oxidation 1 MAPP; Beta Oxidation 2 MAPP; Beta Oxidation 3 MAPP